# Other;SLC;SLC6
Organism: Homo sapiens
Source: Surfaceome, subclasses

Members (19):
- SLC6A1, SLC6A11, SLC6A12, SLC6A13, SLC6A14, SLC6A15, SLC6A16, SLC6A17, SLC6A18, SLC6A19, SLC6A2, SLC6A20, SLC6A3, SLC6A4, SLC6A5, SLC6A6, SLC6A7, SLC6A8, SLC6A9